Caption: NMDA receptor signaling during the awake state (a) and during ketamine administration (b). (a) Normal glutamatergic regulation of GABAergic interneuron signaling during wakefulness and normal pain pathway signaling. (b) Ketamine blockage of GABAergic interneuron inhibition and ketamine-induced mechanism of analgesia. Abbreviations: DRG, dorsal root ganglia; GABA, gamma aminobutyric acid; Glu, glutamate; PAF, peripheral afferent fiber; PN, projection neuron.
Paper: General Anesthesia and Altered States of Arousal: A Systems Neuroscience Analysis. Emery N. Brown, et al. Annu Rev Neurosci. ;34:601-628. PMC3390788, F4
Pathway figure: NMDA receptor signaling during the awake state (a) and during ketamine administration (b)
